SynGO synapse annotation of Dvl1
Organism: Mus musculus
Type: Gene Ontology causal activity model
Rationale: Fig.2: "Wnt7a acts through Dvl1 to regulate spine morphogenesis" Fig.3: "Wnt mutant mice exhibit defects in dendritic spine morphogenesis and excitatory synaptic function in the hippocampus" Fig.4: "Postsynaptic expression of Dvl1 induces spine maturation and enhances excitatory synaptic function" Fig.5: "Postsynaptic expression of Dvl1 increases excitatory input onto spines". Experimental description: - "Hippocampal slices were prepared as described (1) from postnatal day (P)8 wild-type or Wnt7a; Dvl1 mutant mice" - "Primary hippocampal cultures were prepared from embryonic day 18 Sprague-Dawley rat e..."

Annotated activities:
1. activity of Dvl1 [cell-based assay, confocal microscopy, knockout, microscopy, over expression analysis, patch-clamp recording: PMID 21670302]
   part of: postsynapse organization (occurs in glutamatergic synapse (part of hippocampal formation)) [PMID 21670302]

Gene products: Dvl1